MNXR204054: reaction in the MetaNetX namespace

Reaction: Hexaglutamyl folate (MNXM56392) [side 1] = Hexaglutamyl folate (MNXM56392) [side 2]
Mass and charge balanced. Transport between compartments.

The same reaction in each source database:
- VMH 6DHFtl: hexaglutamyl folate (DHF) [cytosol] => hexaglutamyl folate (DHF) [lysosome]
- VMH 6DHFtm: hexaglutamyl folate (DHF) [mitochondrion] => hexaglutamyl folate (DHF) [cytosol]
- VMH 6THFtl: hexaglutamyl folate  (THF) [cytosol] => hexaglutamyl folate  (THF) [lysosome]
- VMH 6THFtm: hexaglutamyl folate  (THF) [mitochondrion] => hexaglutamyl folate  (THF) [cytosol]
